# YAP1
Type: protein
Organism: Homo sapiens
Identifier: P46937-3
Protein name: Transcriptional coactivator YAP1

Curated causal relations that act on it:
1. SRC (Proto-oncogene tyrosine-protein kinase Src) up-regulates the activity of YAP1 by phosphorylation at Tyr357 (SGLSMSSySVPRTPD), Tyr394 (QQNRFPDyLEAIPGT), Tyr341 (PFLNSGTyHSRDEST).
  Evidence (PMID 27013234; Mus musculus; done): We found that YAP1, the pivotal effector of the Hippo signaling pathway, is a direct SRC phosphorylation target, and YAP1 phosphorylation at three sites in its transcription activation domain is necessary for SRC-YAP1-mediated transformation.